Reaction: 1,2-Diacyl-sn-glycerol(16:1(9Z)/14:0) + CDP-ethanolamine = Phosphatidylethanolamine(16:1(9Z)/14:0) + CMP
Not balanced or not checked.
Compounds:
- 1,2-Diacyl-sn-glycerol(16:1(9Z)/14:0) (MNXM1091519; biggM:12dgr1619Z140)
- CDP-ethanolamine (MNXM1103456; chebi:57876), C11H19N4O11P2, charge -1, SMILES NC1=NC(=O)N([C@@H]2O[C@H](COP(=O)([O-])OP(=O)([O-])OCC[NH3+])[C@@H](O)[C@H]2O)C=C1
- Phosphatidylethanolamine(16:1(9Z)/14:0) (MNXM1093855; biggM:pe1619Z140)
- CMP (MNXM1103302; chebi:60377), C9H12N3O8P, charge -2, SMILES NC1=NC(=O)N([C@@H]2O[C@H](COP(=O)([O-])[O-])[C@@H](O)[C@H]2O)C=C1

The same reaction in each source database:
- BiGG: CMP C9H12N3O8P + H+ + Phosphatidylethanolamine(16:1(9Z)/14:0) = CDPethanolamine C11H19N4O11P2 + 1,2-Diacyl-sn-glycerol(16:1(9Z)/14:0)

Names: CDP-ethanolamine: diacylglycerol ethanolamine phosphotransferase (16:1(9Z)/14:0)

Source identifiers: BiGG ETHAPT_HDE_MYRS_c
MetaNetX MNXR156226
